Protein: ATP7A (ATPase copper transporting alpha)
Species: Homo sapiens
Database: PhosphoSitePlus regulatory sites
Protein type: Apoptosis; Cell development/differentiation; Chaperone; EC 3.6.3.54; Hydrolase; Membrane protein, integral; Membrane protein, multi-pass; Transporter; Transporter, ion channel; Vesicle
UniProt: Q04656

Modified sites with a known effect (7):
- T327 phosphorylation: KYNASSVtPESLRKA | domain HMA | function: protein conformation | note: S339 alters the dynamics of domain by increasing the flexibility whereas T327 decreasing the flexibility in Cu bound MBD3 | PMID 21258844
- S339 phosphorylation: RKAIEAVsPGLYRVS | domain HMA | function: protein conformation | note: S339 alters the dynamics of domain by increasing the flexibility whereas T327 decreasing the flexibility in Cu bound MBD3 | PMID 21258844
- S1424 phosphorylation: SYELPARsQIGQKSP | function: protein stabilization; intracellular localization | note: translocation to membrane | PMID 29301787
- S1432 phosphorylation: QIGQKSPsEISVHVG | function: intracellular localization | note: required for post-Golgi exocytic trafficking (Cu -responsive) | PMID 19576997
- S1463 phosphorylation: IVNYSRAsINSLLSD | function: protein stabilization; intracellular localization | note: translocation to membrane | PMID 29301787
- S1466 phosphorylation: YSRASINsLLSDKRS | function: protein stabilization; intracellular localization | note: translocation to membrane | PMID 29301787
- S1469 phosphorylation: ASINSLLsDKRSLNS | function: intracellular localization | note: required for post-Golgi exocytic trafficking (Cu -responsive) | PMID 19576997
